PathWhiz transport with no transporter recorded (Mus musculus)

PA(20:4(8Z,11Z,14Z,17Z)/20:4(5Z,8Z,11Z,14Z)): Mitochondrial Outer Membrane => Mitochondrial Inner Membrane
PA(20:4(8Z,11Z,14Z,17Z)/20:4(8Z,11Z,14Z,17Z)): Mitochondrial Outer Membrane => Mitochondrial Inner Membrane
PA(22:5(4Z,7Z,10Z,13Z,16Z)/16:0): Mitochondrial Outer Membrane => Mitochondrial Inner Membrane
PA(22:5(4Z,7Z,10Z,13Z,16Z)/16:1(9Z)): Mitochondrial Outer Membrane => Mitochondrial Inner Membrane
PA(22:5(4Z,7Z,10Z,13Z,16Z)/18:0): Mitochondrial Outer Membrane => Mitochondrial Inner Membrane
PA(22:5(4Z,7Z,10Z,13Z,16Z)/18:1(11Z)): Mitochondrial Outer Membrane => Mitochondrial Inner Membrane
PA(22:5(4Z,7Z,10Z,13Z,16Z)/18:1(9Z)): Mitochondrial Outer Membrane => Mitochondrial Inner Membrane
PA(22:5(4Z,7Z,10Z,13Z,16Z)/18:2(9Z,12Z)): Mitochondrial Outer Membrane => Mitochondrial Inner Membrane
PA(22:5(4Z,7Z,10Z,13Z,16Z)/20:4(5Z,8Z,11Z,14Z)): Mitochondrial Outer Membrane => Mitochondrial Inner Membrane
PA(22:5(4Z,7Z,10Z,13Z,16Z)/22:5(4Z,7Z,10Z,13Z,16Z)): Mitochondrial Outer Membrane => Mitochondrial Inner Membrane
PA(22:5(4Z,7Z,10Z,13Z,16Z)/22:5(7Z,10Z,13Z,16Z,19Z)): Mitochondrial Outer Membrane => Mitochondrial Inner Membrane
PA(22:5(4Z,7Z,10Z,13Z,16Z)/22:6(4Z,7Z,10Z,13Z,16Z,19Z)): Mitochondrial Outer Membrane => Mitochondrial Inner Membrane
PA(22:5(7Z,10Z,13Z,16Z,19Z)/16:0): Mitochondrial Outer Membrane => Mitochondrial Inner Membrane
PA(22:5(7Z,10Z,13Z,16Z,19Z)/16:1(9Z)): Mitochondrial Outer Membrane => Mitochondrial Inner Membrane
PA(22:5(7Z,10Z,13Z,16Z,19Z)/18:0): Mitochondrial Outer Membrane => Mitochondrial Inner Membrane
PA(22:5(7Z,10Z,13Z,16Z,19Z)/18:1(11Z)): Mitochondrial Outer Membrane => Mitochondrial Inner Membrane
PA(22:5(7Z,10Z,13Z,16Z,19Z)/18:1(9Z)): Mitochondrial Outer Membrane => Mitochondrial Inner Membrane
PA(22:5(7Z,10Z,13Z,16Z,19Z)/18:2(9Z,12Z)): Mitochondrial Outer Membrane => Mitochondrial Inner Membrane
PA(22:5(7Z,10Z,13Z,16Z,19Z)/20:4(5Z,8Z,11Z,14Z)): Mitochondrial Outer Membrane => Mitochondrial Inner Membrane
PA(22:5(7Z,10Z,13Z,16Z,19Z)/22:5(4Z,7Z,10Z,13Z,16Z)): Mitochondrial Outer Membrane => Mitochondrial Inner Membrane
PA(22:5(7Z,10Z,13Z,16Z,19Z)/22:5(7Z,10Z,13Z,16Z,19Z)): Mitochondrial Outer Membrane => Mitochondrial Inner Membrane
PA(22:5(7Z,10Z,13Z,16Z,19Z)/22:6(4Z,7Z,10Z,13Z,16Z,19Z)): Mitochondrial Outer Membrane => Mitochondrial Inner Membrane
PA(22:6(4Z,7Z,10Z,13Z,16Z,19Z)/16:0): Mitochondrial Outer Membrane => Mitochondrial Inner Membrane
PA(22:6(4Z,7Z,10Z,13Z,16Z,19Z)/16:1(9Z)): Mitochondrial Outer Membrane => Mitochondrial Inner Membrane
PA(22:6(4Z,7Z,10Z,13Z,16Z,19Z)/18:0): Mitochondrial Outer Membrane => Mitochondrial Inner Membrane
PA(22:6(4Z,7Z,10Z,13Z,16Z,19Z)/18:1(11Z)): Mitochondrial Outer Membrane => Mitochondrial Inner Membrane
PA(22:6(4Z,7Z,10Z,13Z,16Z,19Z)/18:1(9Z)): Mitochondrial Outer Membrane => Mitochondrial Inner Membrane
PA(22:6(4Z,7Z,10Z,13Z,16Z,19Z)/18:2(9Z,12Z)): Mitochondrial Outer Membrane => Mitochondrial Inner Membrane
PA(22:6(4Z,7Z,10Z,13Z,16Z,19Z)/20:2(11Z,14Z)): Mitochondrial Outer Membrane => Mitochondrial Inner Membrane
PA(22:6(4Z,7Z,10Z,13Z,16Z,19Z)/20:3(5Z,8Z,11Z)): Mitochondrial Outer Membrane => Mitochondrial Inner Membrane
PA(22:6(4Z,7Z,10Z,13Z,16Z,19Z)/20:3(8Z,11Z,14Z)): Mitochondrial Outer Membrane => Mitochondrial Inner Membrane
PA(22:6(4Z,7Z,10Z,13Z,16Z,19Z)/20:4(5Z,8Z,11Z,14Z)): Mitochondrial Outer Membrane => Mitochondrial Inner Membrane
PA(22:6(4Z,7Z,10Z,13Z,16Z,19Z)/20:4(8Z,11Z,14Z,17Z)): Mitochondrial Outer Membrane => Mitochondrial Inner Membrane
PA(22:6(4Z,7Z,10Z,13Z,16Z,19Z)/22:5(4Z,7Z,10Z,13Z,16Z)): Mitochondrial Outer Membrane => Mitochondrial Inner Membrane
PA(22:6(4Z,7Z,10Z,13Z,16Z,19Z)/22:5(7Z,10Z,13Z,16Z,19Z)): Mitochondrial Outer Membrane => Mitochondrial Inner Membrane
PA(22:6(4Z,7Z,10Z,13Z,16Z,19Z)/22:6(4Z,7Z,10Z,13Z,16Z,19Z)): Mitochondrial Outer Membrane => Mitochondrial Inner Membrane
Thyroxine: Cytosol => Exocytic Vesicle
Thyroxine: Exocytic Vesicle => Extracellular Space
Liothyronine: Exocytic Vesicle => Extracellular Space
Liothyronine: Endocytic Vesicle => Cytosol
Liothyronine: Cytosol => Exocytic Vesicle
Thyroglobulin with L-Tyrosine: Endocytic Vesicle <= Cytosol
Thyroglobulin with L-Tyrosine: Exocytic Vesicle <= Nucleus
Thyroglobulin with L-Tyrosine: Cytosol <= Exocytic Vesicle
Thyroglobulin with L-Tyrosine: Endocytic Vesicle <=> Cytosol
L-Glutamine: Cytosol => Mitochondrial Matrix
Nuclear factor NF-kappa-B p105 subunit: Cytoplasm => Nucleus
Betaine: Mitochondrion => cell
Dimethylglycine: cell => Mitochondrion
Cilazaprilat: Liver => Blood Vessel
Benazeprilat: Liver => Extracellular Space
[Prothrombin]-Methylmalonic acid: Endoplasmic Reticulum => Extracellular Space
Moexiprilat: Liver => Blood Vessel
Spiraprilat: Liver => Blood Vessel
Clopidogrel: Intestine, Epithelial Cell => Liver
Lidocaine: Liver, Endoplasmic Reticulum Membrane => Extracellular Space
Verapamil: Blood Vessel => Cardiomyocyte, Cell Membrane
LysoPA(10:0/0:0): Mitochondrial Outer Membrane => Endoplasmic Reticulum Membrane
LysoPA(8:0/0:0): Mitochondrial Outer Membrane => Endoplasmic Reticulum Membrane
LysoPA(12:0/0:0): Mitochondrial Outer Membrane => Endoplasmic Reticulum Membrane
LysoPA(19:0/0:0): Mitochondrial Outer Membrane => Endoplasmic Reticulum Membrane
LysoPA(21:0/0:0): Mitochondrial Outer Membrane => Endoplasmic Reticulum Membrane
LysoPA(a-21:0/0:0): Mitochondrial Outer Membrane => Endoplasmic Reticulum Membrane
LysoPA(a-25:0/0:0): Mitochondrial Outer Membrane => Endoplasmic Reticulum Membrane
LysoPA(i-19:0/0:0): Mitochondrial Outer Membrane => Endoplasmic Reticulum Membrane
LysoPA(i-20:0/0:0): Mitochondrial Outer Membrane => Endoplasmic Reticulum Membrane
LysoPA(i-21:0/0:0): Mitochondrial Outer Membrane => Endoplasmic Reticulum Membrane
LysoPA(i-22:0/0:0): Mitochondrial Outer Membrane => Endoplasmic Reticulum Membrane
LysoPA(i-24:0/0:0): Mitochondrial Outer Membrane => Endoplasmic Reticulum Membrane
Nuclear factor NF-kappa-B p105 subunit: Cytosol => Nucleus; Nuclear factor NF-kappa-B p100 subunit: Cytosol => Nucleus
Endonuclease G, mitochondrial: Mitochondrion => Cytoplasm (Active)
Endonuclease G, mitochondrial: Cytoplasm => Nucleus
Ammonia: Cytoplasm => Mitochondrial Matrix
Heme: Mitochondrion => Cytosol
Protoporphyrin IX: Mitochondrial Inner Membrane <= Mitochondrial Matrix
Phosphate: Cytosol => Mitochondrial Outer Membrane
11b-Hydroxyandrost-4-ene-3,17-dione: Mitochondrial Inner Membrane => Endoplasmic Reticulum Membrane
3 Sodium: Cytosol => Extracellular Space; 2 Potassium: Cytosol <= Extracellular Space
Water: Cytosol <=> Extracellular Space
Sodium: Extracellular Space => Cytosol; Potassium: Extracellular Space => Cytosol; 2 Chloride ion: Extracellular Space => Cytosol
Organic Anion: Cytosol => Extracellular Space
Chloride ion: Cytosol => Extracellular Space; Potassium: Cytosol => Extracellular Space
Organic Cation: Cytosol => Extracellular Space
Hydrogen carbonate: Extracellular Space => Cytosol
Hydrogen carbonate: Cytosol => Extracellular Space
Prothrombin and coagulation factors VII, IX and X: Liver => Blood Vessel
Renin: Kidney => Blood Vessel
Angiotensinogen: Liver => Blood Vessel
Insulin: Pancreas, Beta cell, Cytoplasm => Extracellular Space
[Period circadian protein homolog 1:Cryptochrome-1]: Cytoplasm => Nucleus
Calcium: Extracellular Space => Cytoplasm (Active)
Ribosomal protein S6 kinase alpha-1: Cytoplasm => Nucleus
STAT5A homodimer complex: Cytoplasm => Nucleus
STAT5B homodimer complex: Cytoplasm => Nucleus
Calcium: Endoplasmic Reticulum => Cytoplasm
[Complement C5b:Complement component C6:Complement component C7]: Extracellular Space => Cell Membrane
Mitogen-activated protein kinase 8: Cytoplasm => Nucleus
Signal transducer and activator of transcription 3: Cytoplasm => Nucleus
STAT5A homodimer complex: cell => Nucleus
L-Glutamine: Extracellular Space => Cytoplasm
Etoposide catechol: Cytoplasm <=> Extracellular Space
Etoposide ortho-quinone: Cytoplasm <=> Extracellular Space